WDR53 (Homo sapiens): relations recorded in Comparative Toxicogenomics Database
This database curates links between chemicals and genes. Its gene-to-gene pairs are inferred by rule, often only because both genes are linked to the same chemical, so the cited papers may not show a direct effect.

WDR53 has its expression controlled by PPARA [PMID 19710929].
WDR53 is affected by Lactic Acid [PMID 30851411]; aristolochic acid A [PMID 33212167]; cisplatin [PMID 27594783]; pirinixic acid [PMID 19710929]; quercetin [PMID 21632981]; sunitinib [PMID 31533062]; valproic acid [PMID 29154799].